MNXR119677: reaction in the MetaNetX namespace

Reaction: NH4(+) + 3 H2O = nitrate + 8 e(-)
Not balanced or not checked.

The same reaction in each source database:
- MetaCyc RXN-15859: nitrate + 10 H+ + 8 E- => ammonium + 3 H2O
- ModelSEED rxn44592: 10 H+ + Nitrate + 8 e- = 3 H2O + NH3
